Reactions with no subsystem in Saccharomyces cerevisiae S288C (part 13 of 15)
Subsystem of Dikicioglu2018 - Genome-scale metabolic model of Saccharomyces cerevisiae including comprehensive iron metabolism network (BioModels MODEL1709260000), a genome-scale metabolic model of Saccharomyces cerevisiae S288C. It holds 1799 reactions and 382 genes.

1355. PI 4,5-P2 phosphatase (1-18:0, 2-18:1), cytoplasm (r_3206)
   1-phosphatidyl-1D-myo-inositol 4,5-bisphosphate (1-18:0, 2-18:1) + H2O -> 1-phosphatidyl-1D-myo-inositol 4-phosphate (1-18:0, 2-18:1) + phosphate  (cytoplasm)
   Genes: INP51 [YIL002C] or INP52 [YNL106C] or INP53 [YOR109W]
   Evidence: PMID 22345606

1356. PI 4-P phosphatase (1-18:0, 2-18:1), cytoplasm (r_3158)
   1-phosphatidyl-1D-myo-inositol 4-phosphate (1-18:0, 2-18:1) + H2O -> 1-phosphatidyl-1D-myo-inositol (1-18:0, 2-18:1) + phosphate  (cytoplasm)
   Genes: INP52 [YNL106C] or INP53 [YOR109W]
   Evidence: PMID 22345606

1357. PI 4,5-P2 phosphatase (1-18:1, 2-18:1), cytoplasm (r_3207)
   1-phosphatidyl-1D-myo-inositol 4,5-bisphosphate (1-18:1, 2-18:1) + H2O -> 1-phosphatidyl-1D-myo-inositol 4-phosphate (1-18:1, 2-18:1) + phosphate  (cytoplasm)
   Genes: INP51 [YIL002C] or INP52 [YNL106C] or INP53 [YOR109W]
   Evidence: PMID 22345606

1358. PI 4-P phosphatase (1-18:1, 2-18:1), cytoplasm (r_3159)
   1-phosphatidyl-1D-myo-inositol 4-phosphate (1-18:1, 2-18:1) + H2O -> 1-phosphatidyl-1D-myo-inositol (1-18:1, 2-18:1) + phosphate  (cytoplasm)
   Genes: INP52 [YNL106C] or INP53 [YOR109W]
   Evidence: PMID 22345606

1359. PI 4,5-P2 phosphatase (1-16:0, 2-16:1), ER membrane (r_3208)
   1-phosphatidyl-1D-myo-inositol 4,5-bisphosphate (1-16:0, 2-16:1) + H2O -> 1-phosphatidyl-1D-myo-inositol 4-phosphate (1-16:0, 2-16:1) + phosphate  (endoplasmic reticulum membrane)
   Genes: INP54 [YOL065C]
   Evidence: PMID 22345606

1360. PI 4-P phosphatase (1-16:0, 2-16:1), ER membrane (r_3160)
   1-phosphatidyl-1D-myo-inositol 4-phosphate (1-16:0, 2-16:1) + H2O -> 1-phosphatidyl-1D-myo-inositol (1-16:0, 2-16:1) + phosphate  (endoplasmic reticulum membrane)
   Genes: SAC1 [YKL212W]
   Evidence: PMID 22345606

1361. PI 4,5-P2 phosphatase (1-16:1, 2-16:1), ER membrane (r_3209)
   1-phosphatidyl-1D-myo-inositol 4,5-bisphosphate (1-16:1, 2-16:1) + H2O -> 1-phosphatidyl-1D-myo-inositol 4-phosphate (1-16:1, 2-16:1) + phosphate  (endoplasmic reticulum membrane)
   Genes: INP54 [YOL065C]
   Evidence: PMID 22345606

1362. PI 4-P phosphatase (1-16:1, 2-16:1), ER membrane (r_3161)
   1-phosphatidyl-1D-myo-inositol 4-phosphate (1-16:1, 2-16:1) + H2O -> 1-phosphatidyl-1D-myo-inositol (1-16:1, 2-16:1) + phosphate  (endoplasmic reticulum membrane)
   Genes: SAC1 [YKL212W]
   Evidence: PMID 22345606

1363. PI 4,5-P2 phosphatase (1-18:0, 2-16:1), ER membrane (r_3210)
   1-phosphatidyl-1D-myo-inositol 4,5-bisphosphate (1-18:0, 2-16:1) + H2O -> 1-phosphatidyl-1D-myo-inositol 4-phosphate (1-18:0, 2-16:1) + phosphate  (endoplasmic reticulum membrane)
   Genes: INP54 [YOL065C]
   Evidence: PMID 22345606

1364. PI 4-P phosphatase (1-18:0, 2-16:1), ER membrane (r_3162)
   1-phosphatidyl-1D-myo-inositol 4-phosphate (1-18:0, 2-16:1) + H2O -> 1-phosphatidyl-1D-myo-inositol (1-18:0, 2-16:1) + phosphate  (endoplasmic reticulum membrane)
   Genes: SAC1 [YKL212W]
   Evidence: PMID 22345606

1365. PI 4,5-P2 phosphatase (1-18:1, 2-16:1), ER membrane (r_3211)
   1-phosphatidyl-1D-myo-inositol 4,5-bisphosphate (1-18:1, 2-16:1) + H2O -> 1-phosphatidyl-1D-myo-inositol 4-phosphate (1-18:1, 2-16:1) + phosphate  (endoplasmic reticulum membrane)
   Genes: INP54 [YOL065C]
   Evidence: PMID 22345606

1366. PI 4-P phosphatase (1-18:1, 2-16:1), ER membrane (r_3163)
   1-phosphatidyl-1D-myo-inositol 4-phosphate (1-18:1, 2-16:1) + H2O -> 1-phosphatidyl-1D-myo-inositol (1-18:1, 2-16:1) + phosphate  (endoplasmic reticulum membrane)
   Genes: SAC1 [YKL212W]
   Evidence: PMID 22345606

1367. PI 4,5-P2 phosphatase (1-16:0, 2-18:1), ER membrane (r_3212)
   1-phosphatidyl-1D-myo-inositol 4,5-bisphosphate (1-16:0, 2-18:1) + H2O -> 1-phosphatidyl-1D-myo-inositol 4-phosphate (1-16:0, 2-18:1) + phosphate  (endoplasmic reticulum membrane)
   Genes: INP54 [YOL065C]
   Evidence: PMID 22345606

1368. PI 4-P phosphatase (1-16:0, 2-18:1), ER membrane (r_3164)
   1-phosphatidyl-1D-myo-inositol 4-phosphate (1-16:0, 2-18:1) + H2O -> 1-phosphatidyl-1D-myo-inositol (1-16:0, 2-18:1) + phosphate  (endoplasmic reticulum membrane)
   Genes: SAC1 [YKL212W]
   Evidence: PMID 22345606

1369. PI 4,5-P2 phosphatase (1-16:1, 2-18:1), ER membrane (r_3213)
   1-phosphatidyl-1D-myo-inositol 4,5-bisphosphate (1-16:1, 2-18:1) + H2O -> 1-phosphatidyl-1D-myo-inositol 4-phosphate (1-16:1, 2-18:1) + phosphate  (endoplasmic reticulum membrane)
   Genes: INP54 [YOL065C]
   Evidence: PMID 22345606

1370. PI 4-P phosphatase (1-16:1, 2-18:1), ER membrane (r_3165)
   1-phosphatidyl-1D-myo-inositol 4-phosphate (1-16:1, 2-18:1) + H2O -> 1-phosphatidyl-1D-myo-inositol (1-16:1, 2-18:1) + phosphate  (endoplasmic reticulum membrane)
   Genes: SAC1 [YKL212W]
   Evidence: PMID 22345606

1371. PI 4,5-P2 phosphatase (1-18:0, 2-18:1), ER membrane (r_3214)
   1-phosphatidyl-1D-myo-inositol 4,5-bisphosphate (1-18:0, 2-18:1) + H2O -> 1-phosphatidyl-1D-myo-inositol 4-phosphate (1-18:0, 2-18:1) + phosphate  (endoplasmic reticulum membrane)
   Genes: INP54 [YOL065C]
   Evidence: PMID 22345606

1372. PI 4-P phosphatase (1-18:0, 2-18:1), ER membrane (r_3166)
   1-phosphatidyl-1D-myo-inositol 4-phosphate (1-18:0, 2-18:1) + H2O -> 1-phosphatidyl-1D-myo-inositol (1-18:0, 2-18:1) + phosphate  (endoplasmic reticulum membrane)
   Genes: SAC1 [YKL212W]
   Evidence: PMID 22345606

1373. PI 4,5-P2 phosphatase (1-18:1, 2-18:1), ER membrane (r_3215)
   1-phosphatidyl-1D-myo-inositol 4,5-bisphosphate (1-18:1, 2-18:1) + H2O -> 1-phosphatidyl-1D-myo-inositol 4-phosphate (1-18:1, 2-18:1) + phosphate  (endoplasmic reticulum membrane)
   Genes: INP54 [YOL065C]
   Evidence: PMID 22345606

1374. PI 4-P phosphatase (1-18:1, 2-18:1), ER membrane (r_3167)
   1-phosphatidyl-1D-myo-inositol 4-phosphate (1-18:1, 2-18:1) + H2O -> 1-phosphatidyl-1D-myo-inositol (1-18:1, 2-18:1) + phosphate  (endoplasmic reticulum membrane)
   Genes: SAC1 [YKL212W]
   Evidence: PMID 22345606

1375. lysoPA phosphatase (16:0), cytoplasm (r_3240)
   1-acyl-sn-glycerol 3-phosphate (16:0) + H2O -> 1-monoglyceride (16:0) + phosphate  (cytoplasm)
   Genes: PHM8 [YER037W]
   Evidence: PMID 22345606

1376. lysoPA phosphatase (16:1), cytoplasm (r_3241)
   1-acyl-sn-glycerol 3-phosphate (16:1) + H2O -> 1-monoglyceride (16:1) + phosphate  (cytoplasm)
   Genes: PHM8 [YER037W]
   Evidence: PMID 22345606

1377. lysoPA phosphatase (18:0), cytoplasm (r_3242)
   1-acyl-sn-glycerol 3-phosphate (18:0) + H2O -> 1-monoglyceride (18:0) + phosphate  (cytoplasm)
   Genes: PHM8 [YER037W]
   Evidence: PMID 22345606

1378. lysoPA phosphatase (18:1), cytoplasm (r_3243)
   1-acyl-sn-glycerol 3-phosphate (18:1) + H2O -> 1-monoglyceride (18:1) + phosphate  (cytoplasm)
   Genes: PHM8 [YER037W]
   Evidence: PMID 22345606

1379. lysoPA phosphatase (16:0), vacuolar membrane (r_3244)
   1-acyl-sn-glycerol 3-phosphate (16:0) + H2O -> 1-monoglyceride (16:0) + phosphate  (vacuolar membrane)
   Genes: DPP1 [YDR284C]
   Evidence: PMID 22345606

1380. lysoPA phosphatase (16:1), vacuolar membrane (r_3245)
   1-acyl-sn-glycerol 3-phosphate (16:1) + H2O -> 1-monoglyceride (16:1) + phosphate  (vacuolar membrane)
   Genes: DPP1 [YDR284C]
   Evidence: PMID 22345606

1381. lysoPA phosphatase (18:0), vacuolar membrane (r_3246)
   1-acyl-sn-glycerol 3-phosphate (18:0) + H2O -> 1-monoglyceride (18:0) + phosphate  (vacuolar membrane)
   Genes: DPP1 [YDR284C]
   Evidence: PMID 22345606

1382. lysoPA phosphatase (18:1), vacuolar membrane (r_3247)
   1-acyl-sn-glycerol 3-phosphate (18:1) + H2O -> 1-monoglyceride (18:1) + phosphate  (vacuolar membrane)
   Genes: DPP1 [YDR284C]
   Evidence: PMID 22345606

1383. lysoPA phosphatase (16:0), Golgi membrane (r_3248)
   1-acyl-sn-glycerol 3-phosphate (16:0) + H2O -> 1-monoglyceride (16:0) + phosphate  (Golgi membrane)
   Genes: LPP1 [YDR503C]
   Evidence: PMID 22345606

1384. lysoPA phosphatase (16:1), Golgi membrane (r_3249)
   1-acyl-sn-glycerol 3-phosphate (16:1) + H2O -> 1-monoglyceride (16:1) + phosphate  (Golgi membrane)
   Genes: LPP1 [YDR503C]
   Evidence: PMID 22345606

1385. lysoPA phosphatase (18:0), Golgi membrane (r_3250)
   1-acyl-sn-glycerol 3-phosphate (18:0) + H2O -> 1-monoglyceride (18:0) + phosphate  (Golgi membrane)
   Genes: LPP1 [YDR503C]
   Evidence: PMID 22345606

1386. lysoPA phosphatase (18:1), Golgi membrane (r_3251)
   1-acyl-sn-glycerol 3-phosphate (18:1) + H2O -> 1-monoglyceride (18:1) + phosphate  (Golgi membrane)
   Genes: LPP1 [YDR503C]
   Evidence: PMID 22345606

1387. ergosteryl ester hydrolase (16:1), lipid particle (r_3252)
   ergosteryl palmitoleate + H2O -> ergosterol + palmitoleate + H+  (lipid particle)
   Genes: TGL1 [YKL140W] or YEH1 [YLL012W]
   Evidence: PMID 16835446, 14640980

1388. fatty-acid--CoA ligase (hexadecenoate), lipid particle (r_2203)
   ATP + coenzyme A + palmitoleate <-> AMP + diphosphate + palmitoleoyl-CoA  (lipid particle)
   Genes: FAA4 [YMR246W] or FAA1 [YOR317W]
   Evidence: PMID 22345606

1389. glycerol-3-phosphate acyltransferase (16:1), lipid particle (r_2317)
   palmitoleoyl-CoA + glycerol 3-phosphate -> 1-acyl-sn-glycerol 3-phosphate (16:1) + coenzyme A  (lipid particle)
   Genes: GPT2 [YKR067W]
   Evidence: PMID 22345606

1390. 1-acyl-sn-glycerol-3-phosphate acyltransferase (1-16:1, 2-18:1), lipid particle (r_2341)
   1-acyl-sn-glycerol 3-phosphate (16:1) + oleoyl-CoA -> coenzyme A + phosphatidate (1-16:1, 2-18:1)  (lipid particle)
   Genes: SLC1 [YDL052C] or TGL4 [YKR089C] or TGL5 [YOR081C]
   Evidence: PMID 22345606

1391. dihydroxyacetone phosphate acyltransferase (16:1), lipid particle (r_2321)
   palmitoleoyl-CoA + dihydroxyacetone phosphate -> acylglycerone phosphate (16:1) + coenzyme A  (lipid particle)
   Genes: GPT2 [YKR067W]
   Evidence: PMID 22345606

1392. acyl dhap reductase (16:1), lipid particle (r_2329)
   acylglycerone phosphate (16:1) + NADPH + H+ -> NADP(+) + 1-acyl-sn-glycerol 3-phosphate (16:1)  (lipid particle)
   Genes: AYR1 [YIL124W]
   Evidence: PMID 22345606

1393. diacylglycerol acyltransferase (1-16:0, 2-16:1, 3-16:1), lipid particle (r_2408)
   diglyceride (1-16:0, 2-16:1) + palmitoleoyl-CoA -> coenzyme A + triglyceride (1-16:0, 2-16:1, 3-16:1)  (lipid particle)
   Genes: DGA1 [YOR245C]
   Evidence: PMID 22345606

1394. TAG lipase (1-16:0, 2-16:1, 3-16:1), lipid particle (r_3265)
   triglyceride (1-16:0, 2-16:1, 3-16:1) + H2O -> diglyceride (1-16:0, 2-16:1) + palmitoleate + H+  (lipid particle)
   Genes: LDH1 [YBR204C] or TGL4 [YKR089C] or TGL3 [YMR313C] or TGL5 [YOR081C]
   Evidence: PMID 22345606

1395. diacylglycerol acyltransferase (1-16:0, 2-16:1, 3-16:0), lipid particle (r_2400)
   diglyceride (1-16:0, 2-16:1) + palmitoyl-CoA -> coenzyme A + triglyceride (1-16:0, 2-16:1, 3-16:0)  (lipid particle)
   Genes: DGA1 [YOR245C]
   Evidence: PMID 22345606

1396. TAG lipase (1-16:0, 2-16:1, 3-16:0), lipid particle (r_3264)
   triglyceride (1-16:0, 2-16:1, 3-16:0) + H2O -> diglyceride (1-16:0, 2-16:1) + palmitate + H+  (lipid particle)
   Genes: LDH1 [YBR204C] or TGL4 [YKR089C] or TGL3 [YMR313C] or TGL5 [YOR081C]
   Evidence: PMID 22345606

1397. fatty-acid--CoA ligase (hexadecanoate), lipid particle (r_2202)
   ATP + coenzyme A + palmitate <-> AMP + diphosphate + palmitoyl-CoA  (lipid particle)
   Genes: FAA4 [YMR246W] or FAA1 [YOR317W]
   Evidence: PMID 22345606

1398. glycerol-3-phosphate acyltransferase (16:0), lipid particle (r_2316)
   palmitoyl-CoA + glycerol 3-phosphate -> 1-acyl-sn-glycerol 3-phosphate (16:0) + coenzyme A  (lipid particle)
   Genes: GPT2 [YKR067W]
   Evidence: PMID 22345606

1399. 1-acyl-sn-glycerol-3-phosphate acyltransferase (1-16:0, 2-18:1), lipid particle (r_2340)
   1-acyl-sn-glycerol 3-phosphate (16:0) + oleoyl-CoA -> coenzyme A + phosphatidate (1-16:0, 2-18:1)  (lipid particle)
   Genes: SLC1 [YDL052C] or TGL4 [YKR089C] or TGL5 [YOR081C]
   Evidence: PMID 22345606

1400. dihydroxyacetone phosphate acyltransferase (16:0), lipid particle (r_2320)
   palmitoyl-CoA + dihydroxyacetone phosphate -> acylglycerone phosphate (16:0) + coenzyme A  (lipid particle)
   Genes: GPT2 [YKR067W]
   Evidence: PMID 22345606

1401. acyl dhap reductase (16:0), lipid particle (r_2328)
   acylglycerone phosphate (16:0) + NADPH + H+ -> NADP(+) + 1-acyl-sn-glycerol 3-phosphate (16:0)  (lipid particle)
   Genes: AYR1 [YIL124W]
   Evidence: PMID 22345606

1402. diacylglycerol acyltransferase (1-16:0, 2-18:1, 3-16:0), lipid particle (r_2401)
   diglyceride (1-16:0, 2-18:1) + palmitoyl-CoA -> coenzyme A + triglyceride (1-16:0, 2-18:1, 3-16:0)  (lipid particle)
   Genes: DGA1 [YOR245C]
   Evidence: PMID 22345606

1403. TAG lipase (1-16:0, 2-18:1, 3-16:0), lipid particle (r_3280)
   triglyceride (1-16:0, 2-18:1, 3-16:0) + H2O -> diglyceride (1-16:0, 2-18:1) + palmitate + H+  (lipid particle)
   Genes: LDH1 [YBR204C] or TGL4 [YKR089C] or TGL3 [YMR313C] or TGL5 [YOR081C]
   Evidence: PMID 22345606

1404. diacylglycerol acyltransferase (1-16:0, 2-18:1, 3-16:1), lipid particle (r_2409)
   diglyceride (1-16:0, 2-18:1) + palmitoleoyl-CoA -> coenzyme A + triglyceride (1-16:0, 2-18:1, 3-16:1)  (lipid particle)
   Genes: DGA1 [YOR245C]
   Evidence: PMID 22345606

1405. TAG lipase (1-16:0, 2-18:1, 3-16:1), lipid particle (r_3281)
   triglyceride (1-16:0, 2-18:1, 3-16:1) + H2O -> diglyceride (1-16:0, 2-18:1) + palmitoleate + H+  (lipid particle)
   Genes: LDH1 [YBR204C] or TGL4 [YKR089C] or TGL3 [YMR313C] or TGL5 [YOR081C]
   Evidence: PMID 22345606

1406. diacylglycerol acyltransferase (1-16:0, 2-18:1, 3-18:0), lipid particle (r_2417)
   diglyceride (1-16:0, 2-18:1) + stearoyl-CoA -> coenzyme A + triglyceride (1-16:0, 2-18:1, 3-18:0)  (lipid particle)
   Genes: DGA1 [YOR245C]
   Evidence: PMID 22345606

1407. TAG lipase (1-16:0, 2-18:1, 3-18:0), lipid particle (r_3282)
   triglyceride (1-16:0, 2-18:1, 3-18:0) + H2O -> diglyceride (1-16:0, 2-18:1) + stearate + H+  (lipid particle)
   Genes: LDH1 [YBR204C] or TGL4 [YKR089C] or TGL3 [YMR313C] or TGL5 [YOR081C]
   Evidence: PMID 22345606

1408. fatty-acid--CoA ligase (octadecanoate), lipid particle (r_2204)
   ATP + coenzyme A + stearate <-> AMP + diphosphate + stearoyl-CoA  (lipid particle)
   Genes: FAA4 [YMR246W] or FAA1 [YOR317W]
   Evidence: PMID 22345606

1409. glycerol-3-phosphate acyltransferase (18:0), lipid particle (r_2318)
   stearoyl-CoA + glycerol 3-phosphate -> 1-acyl-sn-glycerol 3-phosphate (18:0) + coenzyme A  (lipid particle)
   Genes: GPT2 [YKR067W]
   Evidence: PMID 22345606

1410. 1-acyl-sn-glycerol-3-phosphate acyltransferase (1-18:0, 2-18:1), lipid particle (r_2342)
   1-acyl-sn-glycerol 3-phosphate (18:0) + oleoyl-CoA -> coenzyme A + phosphatidate (1-18:0, 2-18:1)  (lipid particle)
   Genes: SLC1 [YDL052C] or TGL4 [YKR089C] or TGL5 [YOR081C]
   Evidence: PMID 22345606

1411. dihydroxyacetone phosphate acyltransferase (18:0), lipid particle (r_2322)
   stearoyl-CoA + dihydroxyacetone phosphate -> acylglycerone phosphate (18:0) + coenzyme A  (lipid particle)
   Genes: GPT2 [YKR067W]
   Evidence: PMID 22345606

1412. acyl dhap reductase (18:0), lipid particle (r_2330)
   acylglycerone phosphate (18:0) + NADPH + H+ -> NADP(+) + 1-acyl-sn-glycerol 3-phosphate (18:0)  (lipid particle)
   Genes: AYR1 [YIL124W]
   Evidence: PMID 22345606

1413. diacylglycerol acyltransferase (1-16:0, 2-16:1, 3-18:0), lipid particle (r_2416)
   diglyceride (1-16:0, 2-16:1) + stearoyl-CoA -> coenzyme A + triglyceride (1-16:0, 2-16:1, 3-18:0)  (lipid particle)
   Genes: DGA1 [YOR245C]
   Evidence: PMID 22345606

1414. TAG lipase (1-16:0, 2-16:1, 3-18:0), lipid particle (r_3266)
   triglyceride (1-16:0, 2-16:1, 3-18:0) + H2O -> diglyceride (1-16:0, 2-16:1) + stearate + H+  (lipid particle)
   Genes: LDH1 [YBR204C] or TGL4 [YKR089C] or TGL3 [YMR313C] or TGL5 [YOR081C]
   Evidence: PMID 22345606

1415. diacylglycerol acyltransferase (1-16:0, 2-16:1, 3-18:1), lipid particle (r_2424)
   diglyceride (1-16:0, 2-16:1) + oleoyl-CoA -> coenzyme A + triglyceride (1-16:0, 2-16:1, 3-18:1)  (lipid particle)
   Genes: DGA1 [YOR245C]
   Evidence: PMID 22345606

1416. TAG lipase (1-16:0, 2-16:1, 3-18:1), lipid particle (r_3267)
   triglyceride (1-16:0, 2-16:1, 3-18:1) + H2O -> diglyceride (1-16:0, 2-16:1) + oleate + H+  (lipid particle)
   Genes: LDH1 [YBR204C] or TGL4 [YKR089C] or TGL3 [YMR313C] or TGL5 [YOR081C]
   Evidence: PMID 22345606

1417. fatty-acid--CoA ligase (octadecenoate), lipid particle (r_2205)
   ATP + coenzyme A + oleate <-> AMP + diphosphate + oleoyl-CoA  (lipid particle)
   Genes: FAA4 [YMR246W] or FAA1 [YOR317W]
   Evidence: PMID 22345606

1418. glycerol-3-phosphate acyltransferase (18:1), lipid particle (r_2319)
   oleoyl-CoA + glycerol 3-phosphate -> 1-acyl-sn-glycerol 3-phosphate (18:1) + coenzyme A  (lipid particle)
   Genes: GPT2 [YKR067W]
   Evidence: PMID 22345606

1419. 1-acyl-sn-glycerol-3-phosphate acyltransferase (1-18:1, 2-18:1), lipid particle (r_2343)
   1-acyl-sn-glycerol 3-phosphate (18:1) + oleoyl-CoA -> coenzyme A + phosphatidate (1-18:1, 2-18:1)  (lipid particle)
   Genes: SLC1 [YDL052C] or TGL4 [YKR089C] or TGL5 [YOR081C]
   Evidence: PMID 22345606

1420. dihydroxyacetone phosphate acyltransferase (18:1), lipid particle (r_2323)
   oleoyl-CoA + dihydroxyacetone phosphate -> acylglycerone phosphate (18:1) + coenzyme A  (lipid particle)
   Genes: GPT2 [YKR067W]
   Evidence: PMID 22345606

1421. acyl dhap reductase (18:1), lipid particle (r_2331)
   acylglycerone phosphate (18:1) + NADPH + H+ -> NADP(+) + 1-acyl-sn-glycerol 3-phosphate (18:1)  (lipid particle)
   Genes: AYR1 [YIL124W]
   Evidence: PMID 22345606

1422. diacylglycerol acyltransferase (1-16:0, 2-18:1, 3-18:1), lipid particle (r_2425)
   diglyceride (1-16:0, 2-18:1) + oleoyl-CoA -> coenzyme A + triglyceride (1-16:0, 2-18:1, 3-18:1)  (lipid particle)
   Genes: DGA1 [YOR245C]
   Evidence: PMID 22345606

1423. TAG lipase (1-16:0, 2-18:1, 3-18:1), lipid particle (r_3283)
   triglyceride (1-16:0, 2-18:1, 3-18:1) + H2O -> diglyceride (1-16:0, 2-18:1) + oleate + H+  (lipid particle)
   Genes: LDH1 [YBR204C] or TGL4 [YKR089C] or TGL3 [YMR313C] or TGL5 [YOR081C]
   Evidence: PMID 22345606

1424. DAG lipase (1-16:0, 2-18:1), lipid particle (r_3300)
   diglyceride (1-16:0, 2-18:1) + H2O -> 1-monoglyceride (16:0) + oleate + H+  (lipid particle)
   Genes: TGL3 [YMR313C]
   Evidence: PMID 22345606

1425. MAG lipase (1-16:0), lipid particle (r_3308)
   1-monoglyceride (16:0) + H2O -> glycerol + palmitate + H+  (lipid particle)
   Genes: YJU3 [YKL094W]
   Evidence: PMID 22345606

1426. diacylglycerol acyltransferase (1-16:1, 2-16:1, 3-18:1), lipid particle (r_2426)
   diglyceride (1-16:1, 2-16:1) + oleoyl-CoA -> coenzyme A + triglyceride (1-16:1, 2-16:1, 3-18:1)  (lipid particle)
   Genes: DGA1 [YOR245C]
   Evidence: PMID 22345606

1427. TAG lipase (1-16:1, 2-16:1, 3-18:1), lipid particle (r_3271)
   triglyceride (1-16:1, 2-16:1, 3-18:1) + H2O -> diglyceride (1-16:1, 2-16:1) + oleate + H+  (lipid particle)
   Genes: LDH1 [YBR204C] or TGL4 [YKR089C] or TGL3 [YMR313C] or TGL5 [YOR081C]
   Evidence: PMID 22345606

1428. diacylglycerol acyltransferase (1-16:1, 2-16:1, 3-16:0), lipid particle (r_2402)
   diglyceride (1-16:1, 2-16:1) + palmitoyl-CoA -> coenzyme A + triglyceride (1-16:1, 2-16:1, 3-16:0)  (lipid particle)
   Genes: DGA1 [YOR245C]
   Evidence: PMID 22345606

1429. TAG lipase (1-16:1, 2-16:1, 3-16:0), lipid particle (r_3268)
   triglyceride (1-16:1, 2-16:1, 3-16:0) + H2O -> diglyceride (1-16:1, 2-16:1) + palmitate + H+  (lipid particle)
   Genes: LDH1 [YBR204C] or TGL4 [YKR089C] or TGL3 [YMR313C] or TGL5 [YOR081C]
   Evidence: PMID 22345606

1430. diacylglycerol acyltransferase (1-16:1, 2-16:1, 3-16:1), lipid particle (r_2410)
   diglyceride (1-16:1, 2-16:1) + palmitoleoyl-CoA -> coenzyme A + triglyceride (1-16:1, 2-16:1, 3-16:1)  (lipid particle)
   Genes: DGA1 [YOR245C]
   Evidence: PMID 22345606

1431. TAG lipase (1-16:1, 2-16:1, 3-16:1), lipid particle (r_3269)
   triglyceride (1-16:1, 2-16:1, 3-16:1) + H2O -> diglyceride (1-16:1, 2-16:1) + palmitoleate + H+  (lipid particle)
   Genes: LDH1 [YBR204C] or TGL4 [YKR089C] or TGL3 [YMR313C] or TGL5 [YOR081C]
   Evidence: PMID 22345606

1432. diacylglycerol acyltransferase (1-16:1, 2-16:1, 3-18:0), lipid particle (r_2418)
   diglyceride (1-16:1, 2-16:1) + stearoyl-CoA -> coenzyme A + triglyceride (1-16:1, 2-16:1, 3-18:0)  (lipid particle)
   Genes: DGA1 [YOR245C]
   Evidence: PMID 22345606

1433. TAG lipase (1-16:1, 2-16:1, 3-18:0), lipid particle (r_3270)
   triglyceride (1-16:1, 2-16:1, 3-18:0) + H2O -> diglyceride (1-16:1, 2-16:1) + stearate + H+  (lipid particle)
   Genes: LDH1 [YBR204C] or TGL4 [YKR089C] or TGL3 [YMR313C] or TGL5 [YOR081C]
   Evidence: PMID 22345606

1434. DAG lipase (1-16:1, 2-16:1), lipid particle (r_3297)
   diglyceride (1-16:1, 2-16:1) + H2O -> 1-monoglyceride (16:1) + palmitoleate + H+  (lipid particle)
   Genes: TGL3 [YMR313C]
   Evidence: PMID 22345606

1435. MAG lipase (1-16:1), lipid particle (r_3309)
   1-monoglyceride (16:1) + H2O -> glycerol + palmitoleate + H+  (lipid particle)
   Genes: YJU3 [YKL094W]
   Evidence: PMID 22345606

1436. diacylglycerol acyltransferase (1-16:1, 2-18:1, 3-18:1), lipid particle (r_2427)
   diglyceride (1-16:1, 2-18:1) + oleoyl-CoA -> coenzyme A + triglyceride (1-16:1, 2-18:1, 3-18:1)  (lipid particle)
   Genes: DGA1 [YOR245C]
   Evidence: PMID 22345606

1437. TAG lipase (1-16:1, 2-18:1, 3-18:1), lipid particle (r_3287)
   triglyceride (1-16:1, 2-18:1, 3-18:1) + H2O -> diglyceride (1-16:1, 2-18:1) + oleate + H+  (lipid particle)
   Genes: LDH1 [YBR204C] or TGL4 [YKR089C] or TGL3 [YMR313C] or TGL5 [YOR081C]
   Evidence: PMID 22345606

1438. diacylglycerol acyltransferase (1-16:1, 2-18:1, 3-16:0), lipid particle (r_2403)
   diglyceride (1-16:1, 2-18:1) + palmitoyl-CoA -> coenzyme A + triglyceride (1-16:1, 2-18:1, 3-16:0)  (lipid particle)
   Genes: DGA1 [YOR245C]
   Evidence: PMID 22345606

1439. TAG lipase (1-16:1, 2-18:1, 3-16:0), lipid particle (r_3284)
   triglyceride (1-16:1, 2-18:1, 3-16:0) + H2O -> diglyceride (1-16:1, 2-18:1) + palmitate + H+  (lipid particle)
   Genes: LDH1 [YBR204C] or TGL4 [YKR089C] or TGL3 [YMR313C] or TGL5 [YOR081C]
   Evidence: PMID 22345606

1440. diacylglycerol acyltransferase (1-16:1, 2-18:1, 3-16:1), lipid particle (r_2411)
   diglyceride (1-16:1, 2-18:1) + palmitoleoyl-CoA -> coenzyme A + triglyceride (1-16:1, 2-18:1, 3-16:1)  (lipid particle)
   Genes: DGA1 [YOR245C]
   Evidence: PMID 22345606

1441. TAG lipase (1-16:1, 2-18:1, 3-16:1), lipid particle (r_3285)
   triglyceride (1-16:1, 2-18:1, 3-16:1) + H2O -> diglyceride (1-16:1, 2-18:1) + palmitoleate + H+  (lipid particle)
   Genes: LDH1 [YBR204C] or TGL4 [YKR089C] or TGL3 [YMR313C] or TGL5 [YOR081C]
   Evidence: PMID 22345606

1442. diacylglycerol acyltransferase (1-16:1, 2-18:1, 3-18:0), lipid particle (r_2419)
   diglyceride (1-16:1, 2-18:1) + stearoyl-CoA -> coenzyme A + triglyceride (1-16:1, 2-18:1, 3-18:0)  (lipid particle)
   Genes: DGA1 [YOR245C]
   Evidence: PMID 22345606

1443. TAG lipase (1-16:1, 2-18:1, 3-18:0), lipid particle (r_3286)
   triglyceride (1-16:1, 2-18:1, 3-18:0) + H2O -> diglyceride (1-16:1, 2-18:1) + stearate + H+  (lipid particle)
   Genes: LDH1 [YBR204C] or TGL4 [YKR089C] or TGL3 [YMR313C] or TGL5 [YOR081C]
   Evidence: PMID 22345606

1444. DAG lipase (1-16:1, 2-18:1), lipid particle (r_3301)
   diglyceride (1-16:1, 2-18:1) + H2O -> 1-monoglyceride (16:1) + oleate + H+  (lipid particle)
   Genes: TGL3 [YMR313C]
   Evidence: PMID 22345606

1445. diacylglycerol acyltransferase (1-18:0, 2-16:1, 3-18:1), lipid particle (r_2428)
   diglyceride (1-18:0, 2-16:1) + oleoyl-CoA -> coenzyme A + triglyceride (1-18:0, 2-16:1, 3-18:1)  (lipid particle)
   Genes: DGA1 [YOR245C]
   Evidence: PMID 22345606

1446. TAG lipase (1-18:0, 2-16:1, 3-18:1), lipid particle (r_3275)
   triglyceride (1-18:0, 2-16:1, 3-18:1) + H2O -> diglyceride (1-18:0, 2-16:1) + oleate + H+  (lipid particle)
   Genes: LDH1 [YBR204C] or TGL4 [YKR089C] or TGL3 [YMR313C] or TGL5 [YOR081C]
   Evidence: PMID 22345606

1447. diacylglycerol acyltransferase (1-18:0, 2-16:1, 3-16:0), lipid particle (r_2404)
   diglyceride (1-18:0, 2-16:1) + palmitoyl-CoA -> coenzyme A + triglyceride (1-18:0, 2-16:1, 3-16:0)  (lipid particle)
   Genes: DGA1 [YOR245C]
   Evidence: PMID 22345606

1448. TAG lipase (1-18:0, 2-16:1, 3-16:0), lipid particle (r_3272)
   triglyceride (1-18:0, 2-16:1, 3-16:0) + H2O -> diglyceride (1-18:0, 2-16:1) + palmitate + H+  (lipid particle)
   Genes: LDH1 [YBR204C] or TGL4 [YKR089C] or TGL3 [YMR313C] or TGL5 [YOR081C]
   Evidence: PMID 22345606

1449. diacylglycerol acyltransferase (1-18:0, 2-16:1, 3-16:1), lipid particle (r_2412)
   diglyceride (1-18:0, 2-16:1) + palmitoleoyl-CoA -> coenzyme A + triglyceride (1-18:0, 2-16:1, 3-16:1)  (lipid particle)
   Genes: DGA1 [YOR245C]
   Evidence: PMID 22345606

1450. TAG lipase (1-18:0, 2-16:1, 3-16:1), lipid particle (r_3273)
   triglyceride (1-18:0, 2-16:1, 3-16:1) + H2O -> diglyceride (1-18:0, 2-16:1) + palmitoleate + H+  (lipid particle)
   Genes: LDH1 [YBR204C] or TGL4 [YKR089C] or TGL3 [YMR313C] or TGL5 [YOR081C]
   Evidence: PMID 22345606

1451. diacylglycerol acyltransferase (1-18:0, 2-16:1, 3-18:0), lipid particle (r_2420)
   diglyceride (1-18:0, 2-16:1) + stearoyl-CoA -> coenzyme A + triglyceride (1-18:0, 2-16:1, 3-18:0)  (lipid particle)
   Genes: DGA1 [YOR245C]
   Evidence: PMID 22345606

1452. TAG lipase (1-18:0, 2-16:1, 3-18:0), lipid particle (r_3274)
   triglyceride (1-18:0, 2-16:1, 3-18:0) + H2O -> diglyceride (1-18:0, 2-16:1) + stearate + H+  (lipid particle)
   Genes: LDH1 [YBR204C] or TGL4 [YKR089C] or TGL3 [YMR313C] or TGL5 [YOR081C]
   Evidence: PMID 22345606

1453. DAG lipase (1-18:0, 2-16:1), lipid particle (r_3298)
   diglyceride (1-18:0, 2-16:1) + H2O -> 1-monoglyceride (18:0) + palmitoleate + H+  (lipid particle)
   Genes: TGL3 [YMR313C]
   Evidence: PMID 22345606

1454. MAG lipase (1-18:0), lipid particle (r_3310)
   1-monoglyceride (18:0) + H2O -> glycerol + stearate + H+  (lipid particle)
   Genes: YJU3 [YKL094W]
   Evidence: PMID 22345606

1455. diacylglycerol acyltransferase (1-18:0, 2-18:1, 3-18:1), lipid particle (r_2429)
   diglyceride (1-18:0, 2-18:1) + oleoyl-CoA -> coenzyme A + triglyceride (1-18:0, 2-18:1, 3-18:1)  (lipid particle)
   Genes: DGA1 [YOR245C]
   Evidence: PMID 22345606

1456. TAG lipase (1-18:0, 2-18:1, 3-18:1), lipid particle (r_3291)
   triglyceride (1-18:0, 2-18:1, 3-18:1) + H2O -> diglyceride (1-18:0, 2-18:1) + oleate + H+  (lipid particle)
   Genes: LDH1 [YBR204C] or TGL4 [YKR089C] or TGL3 [YMR313C] or TGL5 [YOR081C]
   Evidence: PMID 22345606

1457. diacylglycerol acyltransferase (1-18:0, 2-18:1, 3-16:0), lipid particle (r_2405)
   diglyceride (1-18:0, 2-18:1) + palmitoyl-CoA -> coenzyme A + triglyceride (1-18:0, 2-18:1, 3-16:0)  (lipid particle)
   Genes: DGA1 [YOR245C]
   Evidence: PMID 22345606

1458. TAG lipase (1-18:0, 2-18:1, 3-16:0), lipid particle (r_3288)
   triglyceride (1-18:0, 2-18:1, 3-16:0) + H2O -> diglyceride (1-18:0, 2-18:1) + palmitate + H+  (lipid particle)
   Genes: LDH1 [YBR204C] or TGL4 [YKR089C] or TGL3 [YMR313C] or TGL5 [YOR081C]
   Evidence: PMID 22345606

1459. diacylglycerol acyltransferase (1-18:0, 2-18:1, 3-16:1), lipid particle (r_2413)
   diglyceride (1-18:0, 2-18:1) + palmitoleoyl-CoA -> coenzyme A + triglyceride (1-18:0, 2-18:1, 3-16:1)  (lipid particle)
   Genes: DGA1 [YOR245C]
   Evidence: PMID 22345606

1460. TAG lipase (1-18:0, 2-18:1, 3-16:1), lipid particle (r_3289)
   triglyceride (1-18:0, 2-18:1, 3-16:1) + H2O -> diglyceride (1-18:0, 2-18:1) + palmitoleate + H+  (lipid particle)
   Genes: LDH1 [YBR204C] or TGL4 [YKR089C] or TGL3 [YMR313C] or TGL5 [YOR081C]
   Evidence: PMID 22345606

1461. diacylglycerol acyltransferase (1-18:0, 2-18:1, 3-18:0), lipid particle (r_2421)
   diglyceride (1-18:0, 2-18:1) + stearoyl-CoA -> coenzyme A + triglyceride (1-18:0, 2-18:1, 3-18:0)  (lipid particle)
   Genes: DGA1 [YOR245C]
   Evidence: PMID 22345606

1462. TAG lipase (1-18:0, 2-18:1, 3-18:0), lipid particle (r_3290)
   triglyceride (1-18:0, 2-18:1, 3-18:0) + H2O -> diglyceride (1-18:0, 2-18:1) + stearate + H+  (lipid particle)
   Genes: LDH1 [YBR204C] or TGL4 [YKR089C] or TGL3 [YMR313C] or TGL5 [YOR081C]
   Evidence: PMID 22345606

1463. DAG lipase (1-18:0, 2-18:1), lipid particle (r_3302)
   diglyceride (1-18:0, 2-18:1) + H2O -> 1-monoglyceride (18:0) + oleate + H+  (lipid particle)
   Genes: TGL3 [YMR313C]
   Evidence: PMID 22345606

1464. diacylglycerol acyltransferase (1-18:1, 2-16:1, 3-18:1), lipid particle (r_2430)
   diglyceride (1-18:1, 2-16:1) + oleoyl-CoA -> coenzyme A + triglyceride (1-18:1, 2-16:1, 3-18:1)  (lipid particle)
   Genes: DGA1 [YOR245C]
   Evidence: PMID 22345606

1465. TAG lipase (1-18:1, 2-16:1, 3-18:1), lipid particle (r_3279)
   triglyceride (1-18:1, 2-16:1, 3-18:1) + H2O -> diglyceride (1-18:1, 2-16:1) + oleate + H+  (lipid particle)
   Genes: LDH1 [YBR204C] or TGL4 [YKR089C] or TGL3 [YMR313C] or TGL5 [YOR081C]
   Evidence: PMID 22345606

1466. diacylglycerol acyltransferase (1-18:1, 2-16:1, 3-16:0), lipid particle (r_2406)
   diglyceride (1-18:1, 2-16:1) + palmitoyl-CoA -> coenzyme A + triglyceride (1-18:1, 2-16:1, 3-16:0)  (lipid particle)
   Genes: DGA1 [YOR245C]
   Evidence: PMID 22345606

1467. TAG lipase (1-18:1, 2-16:1, 3-16:0), lipid particle (r_3276)
   triglyceride (1-18:1, 2-16:1, 3-16:0) + H2O -> diglyceride (1-18:1, 2-16:1) + palmitate + H+  (lipid particle)
   Genes: LDH1 [YBR204C] or TGL4 [YKR089C] or TGL3 [YMR313C] or TGL5 [YOR081C]
   Evidence: PMID 22345606

1468. diacylglycerol acyltransferase (1-18:1, 2-16:1, 3-16:1), lipid particle (r_2414)
   diglyceride (1-18:1, 2-16:1) + palmitoleoyl-CoA -> coenzyme A + triglyceride (1-18:1, 2-16:1, 3-16:1)  (lipid particle)
   Genes: DGA1 [YOR245C]
   Evidence: PMID 22345606

1469. TAG lipase (1-18:1, 2-16:1, 3-16:1), lipid particle (r_3277)
   triglyceride (1-18:1, 2-16:1, 3-16:1) + H2O -> diglyceride (1-18:1, 2-16:1) + palmitoleate + H+  (lipid particle)
   Genes: LDH1 [YBR204C] or TGL4 [YKR089C] or TGL3 [YMR313C] or TGL5 [YOR081C]
   Evidence: PMID 22345606